Organism: Drosophila melanogaster

Steps in order:

(1) Autocleavage of HH
Reaction: CHOL + HH -> N-HH + C-HH
Takes place in: cytosol
The autoprocessing event results in cleavage of Hedgehog (HH) between Gly207 and Cys208, coupled to the covalent addition of cholesterol to Gly207 via an ester linkage to form N-HH.
Where:
  CHOL = cholesterol
Evidence (PubMed): 8824192, 15189162
Followed by: step 2

(2) N-HH is palmitoylated by RASP
Reaction: N-HH [cytosol] + PALM [early endosome] -> N-HH [cytosol]
Catalyst: RASP [cytosol], palmitoyltransferase activity (EC 2.3.1)
After removal of an N-terminal signal sequence, RASP, a protein-cysteine N-palmitoyltransferase, palmitoylates the new N-terminus (CGPGR..) via a thiol intermediate that resolves into a stable amide linkage. Palmitoylation efficiency is increased by prior addition of cholesterol at the C-terminus.
Where:
  PALM = hexadecanoate
Evidence (PubMed): 11486055, 15189162, 11861468
Followed by: step 3

(3) N-HH moves from the cytosol to the extracellular region
Reaction: DISP [plasma membrane] + N-HH [cytosol] -> DISP [plasma membrane] + N-HH [extracellular region]
With the help of the transmembrane protein Dispatched (DISP), N-HH is secreted from the cytosol to the extracellular region.
Evidence (PubMed): 10619433
Followed by: step 4

(4) N-HH binds to the transmembrane HSPG proteins
Reaction: N-HH [extracellular region] + HSPG [plasma membrane] -> N-HH:HSPG [plasma membrane]
N-HH movement between cells is facilitated by the glypicans aka heparan sulphate proteoglycan proteins (HSPGs), Dally (DALLY) and Dally-like protein (DLP) which require heparan sulphate modification by the Exostosin (EXT) family proteins tout-velu (TTV), brother of tout-velu (BOTV) and sister of tout-velu (EXT2) for this purpose. N-HH can form multimers, associated with enhanced movement of vertebrate Sonic Hedgehog, and can associate with lipophorin-containing lipophorin particles which appear to enhance N-HH movement. The protein Shifted (SHF) also facilitates HH movement.
Where:
  HSPG = any of DALLY, DLP
  N-HH:HSPG = complex of N-HH, HSPG
Evidence (PubMed): 11395778, 18198278, 10549295, 15875013, 14729575, 15563523
Leads on, in another pathway, to: N-HH binds to PTC receptor complex

Members (5): dally, disp, dlp, hh, rasp

These steps make up the pathway: Formation and transport of the N-HH ligand
Reactome R-DME-209471

Part of: Hedgehog pathway

Spatzle (SPZ) dimer binding leads to Toll (TL) receptor homodimerisation and activation.
Evidence (PubMed): 14556242